A KEGG ortholog group

Pathways:
  Endocytosis (map04144)

Functional classification:
  KEGG Orthology (KO) > Brite Hierarchies > Protein families: genetic information processing > Membrane trafficking
  Membrane trafficking > Protein recycling > Others > WASH complex

The ortholog described above: WASH complex subunit 2
KEGG ortholog K18462
Symbol: WASHC2, FAM21

Genes in model organisms:
  Homo sapiens (human): WASHC2C, WASHC2A
  Mus musculus (house mouse): Washc2
  Drosophila melanogaster (fruit fly): FAM21
  Rattus norvegicus (rat): Washc2c
  Danio rerio (zebrafish): washc2c

References:
  Gomez TS and Billadeau DD. A FAM21-containing WASH complex regulates retromer-dependent sorting. Dev Cell 17:699-711 (2009) doi:10.1016/j.devcel.2009.09.009
